Caption: A proposed model showing the S-nitrosylation mediated cold stress signaling. Cold stress increased nitric oxide (NO) production. This increased NO reacts with low molecular weight thiols (LMT) such as glutathione to produce S-nitrosoglutathione (GSNO). Available thiol groups (ATGs) also showed an increase in response to the cold stress. GSNO reacts with these ATGs to produce S-nitrosothiols (SNOs). Increased SNOs promote the S-nitrosylation of constitutive as well as the regulatory proteins. S-nitrosylation of superoxide dismutase (SOD) reduces the cellular damage caused by reactive oxygen species by scavenging superoxide radicals (O−2). S-nitrosylation of myrosinase and epithiospecifier protein suggests the probable role of NO in regulating glucosinolates hydrolysis pathway. Identification of vacuolar calcium binding protein, glyoxylase I, peptidyl-prolyl cis-trans isomerase (PPIases) and chaperonin 10 could be associated with the regulation of stress responses. The proposed model also reflects the physiological relevance of S-nitrosylation in regulating the Calvin cycle.
Paper: RuBisCO depletion improved proteome coverage of cold responsive S-nitrosylated targets in Brassica juncea. Ankita Sehrawat, et al. Front Plant Sci. 2013;4:342. PMC3759006, Figure 8
Pathway figure: A proposed model showing the S-nitrosylation mediated cold stress signaling
